iEC1356_Bl21DE3: Glycerophospholipid metabolism (part 2 of 2)
Organism: Escherichia coli BL21(DE3)
248 reactions and 26 genes.
The model file names no subsystems; reactions are grouped by the subsystem or pathway that their identifiers have in BiGG, VMH, KEGG or MetaCyc, so a group may be only a fragment of its pathway.

126. Lysophospholipase L2 (2-acylglycerophosphotidate, n-C14:1), EC 3.1.1.5
   2-tetradec-7-enoyl-sn-glycerol 3-phosphate + H2O -> Glycerol 3-phosphate + 2 H+ + Tetradecenoate (n-C14:1)  (cytosol)
   Genes: ECD_RS19375

127. Lysophospholipase L2 (2-acylglycerophosphotidate, n-C16:0), EC 3.1.1.5
   2-hexadecanoyl-sn-glycerol 3-phosphate + H2O -> Glycerol 3-phosphate + 2 H+ + Hexadecanoate (n-C16:0)  (cytosol)
   Genes: ECD_RS19375

128. Lysophospholipase L2 (2-acylglycerophosphotidate, n-C16:1)
   2-hexadec-9-enoyl-sn-glycerol 3-phosphate + H2O -> Glycerol 3-phosphate + 2 H+ + Hexadecenoate (n-C16:1)  (cytosol)
   Genes: ECD_RS19375

129. Lysophospholipase L2 (2-acylglycerophosphotidate, n-C18:0), EC 3.1.1.5
   2-octadecanoyl-sn-glycerol 3-phosphate + H2O -> Glycerol 3-phosphate + 2 H+ + Octadecanoate (n-C18:0)  (cytosol)
   Genes: ECD_RS19375

130. 2-acyl-glycerophospho-ethanolamine acyltransferase (n-C18:0), EC 2.3.1.40
   2-Acyl-sn-glycero-3-phosphoethanolamine (n-C18:0) + ATP + Octadecanoate (n-C18:0) -> AMP + Phosphatidylethanolamine (dioctadecanoyl, n-C18:0) + Diphosphate  (cytosol)
   Genes: ECD_RS14015

131. 2-acyl-glycerophospho-glycerol acyltransferase (n-C18:0)
   2-Acyl-sn-glycero-3-phosphoglycerol (n-C18:0) + ATP + Octadecanoate (n-C18:0) -> AMP + Phosphatidylglycerol (dioctadecanoyl, n-C18:0) + Diphosphate  (cytosol)
   Genes: ECD_RS14015

132. Lysophospholipase L2 (2-acylglycerophosphotidate, n-C18:1)
   2-octadec-11-enoyl-sn-glycerol 3-phosphate + H2O -> Glycerol 3-phosphate + 2 H+ + Octadecenoate (n-C18:1)  (cytosol)
   Genes: ECD_RS19375

133. 2-acyl-glycerophospho-ethanolamine acyltransferase (n-C18:1)
   2-Acyl-sn-glycero-3-phosphoethanolamine (n-C18:1) + ATP + Octadecenoate (n-C18:1) -> AMP + Phosphatidylethanolamine (dioctadec-11-enoyl, n-C18:1) + Diphosphate  (cytosol)
   Genes: ECD_RS14015

134. 2-acyl-glycerophospho-glycerol acyltransferase (n-C18:1)
   2-Acyl-sn-glycero-3-phosphoglycerol (n-C18:1) + ATP + Octadecenoate (n-C18:1) -> AMP + Phosphatidylglycerol (dioctadec-11-enoyl, n-C18:1) + Diphosphate  (cytosol)
   Genes: ECD_RS14015

135. Lysophospholipase L2 (2-acylglycerophosphoethanolamine, n-C12:0)
   2-Acyl-sn-glycero-3-phosphoethanolamine (n-C12:0) + H2O -> Dodecanoate (n-C12:0) + Sn-Glycero-3-phosphoethanolamine + H+  (cytosol)
   Genes: ECD_RS19375

136. Phosphatidylglycerol phosphate phosphatase (periplasm, n-C14:0), EC 3.1.3.27
   H2O + Phosphatidylglycerophosphate (didodecanoyl, n-C12:0) -> Phosphatidylglycerol (didodecanoyl, n-C12:0) + Phosphate  (periplasm)
   Genes: ECD_RS01920 or ECD_RS06705

137. Cardiolipin synthase (periplasmic, n-C12:0)
   2 Phosphatidylglycerol (didodecanoyl, n-C12:0) <-> Cardiolipin (tetradodecanoyl, n-C12:0) + Glycerol  (periplasm)
   Genes: ECD_RS04080 or ECD_RS06520

138. Cardiolipin hydrolase (periplasm, n-C12:0)
   Cardiolipin (tetradodecanoyl, n-C12:0) + H2O -> H+ + 1,2-didodecanoyl-sn-glycerol 3-phosphate + Phosphatidylglycerol (didodecanoyl, n-C12:0)  (periplasm)

139. Phosphatidate phosphatase (periplasmic, n-C12:0)
   H2O + 1,2-didodecanoyl-sn-glycerol 3-phosphate -> 1,2-Diacyl-sn-glycerol (didodecanoyl, n-C12:0) + Phosphate  (periplasm)
   Genes: ECD_RS06705

140. Phospholipase A1 (phosphatidate, n-C12:0) (periplasm), EC 3.1.1.32
   H2O + 1,2-didodecanoyl-sn-glycerol 3-phosphate -> 2-dodecanoyl-sn-glycerol 3-phosphate + Dodecanoate (n-C12:0)  (periplasm)
   Genes: ECD_RS19355

141. Phospholipase A2 (phosphatidate, n-C12:0) (periplasm), EC 3.1.1.4
   H2O + 1,2-didodecanoyl-sn-glycerol 3-phosphate -> 1-dodecanoyl-sn-glycerol 3-phosphate + Dodecanoate (n-C12:0) + H+  (periplasm)
   Genes: ECD_RS19355

142. Lysophospholipase L1 (2-acylglycerophosphotidate, n-C12:0) (periplasm), EC 3.1.1.5
   1-dodecanoyl-sn-glycerol 3-phosphate + H2O -> Dodecanoate (n-C12:0) + Glycerol 3-phosphate + H+  (periplasm)
   Genes: ECD_RS02325

143. Phospholipase A1 (phosphatidylglycerol, n-C12:0) (periplasm)
   H2O + Phosphatidylglycerol (didodecanoyl, n-C12:0) -> 2-Acyl-sn-glycero-3-phosphoglycerol (n-C12:0) + Dodecanoate (n-C12:0) + H+  (periplasm)
   Genes: ECD_RS19355

144. Phospholipase A2 (phosphatidylglycerol, n-C12:0) (periplasm)
   H2O + Phosphatidylglycerol (didodecanoyl, n-C12:0) -> 1-Acyl-sn-glycero-3-phosphoglycerol (n-C12:0) + Dodecanoate (n-C12:0) + H+  (periplasm)
   Genes: ECD_RS19355

145. Lysophospholipase L1 (2-acylglycerophosphoglycerol, n-C12:0) (periplasm)
   1-Acyl-sn-glycero-3-phosphoglycerol (n-C12:0) + H2O -> Dodecanoate (n-C12:0) + Glycerophosphoglycerol + H+  (periplasm)
   Genes: ECD_RS02325

146. Glycerophosphodiester phosphodiesterase (Glycerophosphoglycerol), EC 3.1.4.46
   Glycerophosphoglycerol + H2O -> Glycerol 3-phosphate + Glycerol + H+  (periplasm)
   Genes: ECD_RS11235

147. Cardiolipin synthase (periplasmic, n-C14:0)
   2 Phosphatidylglycerol (ditetradecanoyl, n-C14:0) <-> Cardiolipin (tetratetradecanoyl, n-C14:0) + Glycerol  (periplasm)
   Genes: ECD_RS06520 or ECD_RS04080

148. Cardiolipin hydrolase (periplasm, n-C14:0)
   Cardiolipin (tetratetradecanoyl, n-C14:0) + H2O -> H+ + 1,2-ditetradecanoyl-sn-glycerol 3-phosphate + Phosphatidylglycerol (ditetradecanoyl, n-C14:0)  (periplasm)

149. Phosphatidate phosphatase (periplasmic, n-C14:0)
   H2O + 1,2-ditetradecanoyl-sn-glycerol 3-phosphate -> 1,2-Diacyl-sn-glycerol (ditetradecanoyl, n-C14:0) + Phosphate  (periplasm)
   Genes: ECD_RS06705

150. Phospholipase A1 (phosphatidate, n-C14:0) (periplasm), EC 3.1.1.32
   H2O + 1,2-ditetradecanoyl-sn-glycerol 3-phosphate -> 2-tetradecanoyl-sn-glycerol 3-phosphate + Tetradecanoate (n-C14:0)  (periplasm)
   Genes: ECD_RS19355

151. Phospholipase A2 (phosphatidate, n-C14:0) (periplasm), EC 3.1.1.4
   H2O + 1,2-ditetradecanoyl-sn-glycerol 3-phosphate -> 1-tetradecanoyl-sn-glycerol 3-phosphate + H+ + Tetradecanoate (n-C14:0)  (periplasm)
   Genes: ECD_RS19355

152. Lysophospholipase L1 (2-acylglycerophosphotidate, n-C14:0) (periplasm), EC 3.1.1.5
   1-tetradecanoyl-sn-glycerol 3-phosphate + H2O -> Glycerol 3-phosphate + H+ + Tetradecanoate (n-C14:0)  (periplasm)
   Genes: ECD_RS02325

153. Phospholipase A1 (phosphatidylglycerol, n-C14:0) (periplasm)
   H2O + Phosphatidylglycerol (ditetradecanoyl, n-C14:0) -> 2-Acyl-sn-glycero-3-phosphoglycerol (n-C14:0) + H+ + Tetradecanoate (n-C14:0)  (periplasm)
   Genes: ECD_RS19355

154. Phospholipase A2 (phosphatidylglycerol, n-C14:0) (periplasm)
   H2O + Phosphatidylglycerol (ditetradecanoyl, n-C14:0) -> 1-Acyl-sn-glycero-3-phosphoglycerol (n-C14:0) + H+ + Tetradecanoate (n-C14:0)  (periplasm)
   Genes: ECD_RS19355

155. Lysophospholipase L1 (2-acylglycerophosphoglycerol, n-C14:0) (periplasm)
   1-Acyl-sn-glycero-3-phosphoglycerol (n-C14:0) + H2O -> Glycerophosphoglycerol + H+ + Tetradecanoate (n-C14:0)  (periplasm)
   Genes: ECD_RS02325

156. Cardiolipin synthase (periplasmic, n-C14:1)
   2 Phosphatidylglycerol (ditetradec-7-enoyl, n-C14:1) <-> Cardiolipin (tetratetradec-7-enoyl, n-C14:1) + Glycerol  (periplasm)
   Genes: ECD_RS04080 or ECD_RS06520

157. Cardiolipin hydrolase (periplasm, n-C14:1)
   Cardiolipin (tetratetradec-7-enoyl, n-C14:1) + H2O -> H+ + 1,2-ditetradec-7-enoyl-sn-glycerol 3-phosphate + Phosphatidylglycerol (ditetradec-7-enoyl, n-C14:1)  (periplasm)

158. Phosphatidate phosphatase (periplasmic, n-C14:1)
   H2O + 1,2-ditetradec-7-enoyl-sn-glycerol 3-phosphate -> 1,2-Diacyl-sn-glycerol (ditetradec-7-enoyl, n-C14:1) + Phosphate  (periplasm)
   Genes: ECD_RS06705

159. Phospholipase A1 (phosphatidate, n-C14:1) (periplasm), EC 3.1.1.32
   H2O + 1,2-ditetradec-7-enoyl-sn-glycerol 3-phosphate -> 2-tetradec-7-enoyl-sn-glycerol 3-phosphate + Tetradecenoate (n-C14:1)  (periplasm)
   Genes: ECD_RS19355

160. Phospholipase A2 (phosphatidate, n-C14:1) (periplasm), EC 3.1.1.4
   H2O + 1,2-ditetradec-7-enoyl-sn-glycerol 3-phosphate -> 1-tetradec-7-enoyl-sn-glycerol 3-phosphate + H+ + Tetradecenoate (n-C14:1)  (periplasm)
   Genes: ECD_RS19355

161. Lysophospholipase L1 (2-acylglycerophosphotidate, n-C14:1) (periplasm), EC 3.1.1.5
   1-tetradec-7-enoyl-sn-glycerol 3-phosphate + H2O -> Glycerol 3-phosphate + H+ + Tetradecenoate (n-C14:1)  (periplasm)
   Genes: ECD_RS02325

162. Phospholipase A1 (phosphatidylglycerol, n-C14:1) (periplasm)
   H2O + Phosphatidylglycerol (ditetradec-7-enoyl, n-C14:1) -> 2-Acyl-sn-glycero-3-phosphoglycerol (n-C14:1) + H+ + Tetradecenoate (n-C14:1)  (periplasm)
   Genes: ECD_RS19355

163. Phospholipase A2 (phosphatidylglycerol, n-C14:1) (periplasm)
   H2O + Phosphatidylglycerol (ditetradec-7-enoyl, n-C14:1) -> 1-Acyl-sn-glycero-3-phosphoglycerol (n-C14:1) + H+ + Tetradecenoate (n-C14:1)  (periplasm)
   Genes: ECD_RS19355

164. Lysophospholipase L1 (2-acylglycerophosphoglycerol, n-C14:1) (periplasm)
   1-Acyl-sn-glycero-3-phosphoglycerol (n-C14:1) + H2O -> Glycerophosphoglycerol + H+ + Tetradecenoate (n-C14:1)  (periplasm)
   Genes: ECD_RS02325

165. Cardiolipin synthase (periplasmic, n-C16:0)
   2 Phosphatidylglycerol (dihexadecanoyl, n-C16:0) <-> Cardiolipin (tetrahexadecanoyl, n-C16:0) + Glycerol  (periplasm)
   Genes: ECD_RS04080 or ECD_RS06520

166. Cardiolipin hydrolase (periplasm, n-C16:0)
   Cardiolipin (tetrahexadecanoyl, n-C16:0) + H2O -> H+ + 1,2-dihexadecanoyl-sn-glycerol 3-phosphate + Phosphatidylglycerol (dihexadecanoyl, n-C16:0)  (periplasm)

167. Phosphatidate phosphatase (periplasmic, n-C16:0), EC 3.1.3.4
   H2O + 1,2-dihexadecanoyl-sn-glycerol 3-phosphate -> 1,2-Diacyl-sn-glycerol (dihexadecanoyl, n-C16:0) + Phosphate  (periplasm)
   Genes: ECD_RS06705

168. Phospholipase A1 (phosphatidate, n-C16:0) (periplasm), EC 3.1.1.32
   H2O + 1,2-dihexadecanoyl-sn-glycerol 3-phosphate -> 2-hexadecanoyl-sn-glycerol 3-phosphate + Hexadecanoate (n-C16:0)  (periplasm)
   Genes: ECD_RS19355

169. Phospholipase A2 (phosphatidate, n-C16:0) (periplasm), EC 3.1.1.4
   H2O + 1,2-dihexadecanoyl-sn-glycerol 3-phosphate -> 1-hexadecanoyl-sn-glycerol 3-phosphate + H+ + Hexadecanoate (n-C16:0)  (periplasm)
   Genes: ECD_RS19355

170. Lysophospholipase L1 (2-acylglycerophosphotidate, n-C16:0) (periplasm), EC 3.1.1.5
   1-hexadecanoyl-sn-glycerol 3-phosphate + H2O -> Glycerol 3-phosphate + H+ + Hexadecanoate (n-C16:0)  (periplasm)
   Genes: ECD_RS02325

171. Apolipoprotein N-acyltransferase (phosphatidylglycerol, periplasm)
   Applipoprotein + Phosphatidylglycerol (dihexadecanoyl, n-C16:0) -> 2-Acyl-sn-glycero-3-phosphoglycerol (n-C16:0) + Lipoprotein  (periplasm)
   Genes: ECD_RS03165 and ECD_RS08640

172. Phospholipase A1 (phosphatidylglycerol, n-C16:0) (periplasm)
   H2O + Phosphatidylglycerol (dihexadecanoyl, n-C16:0) -> 2-Acyl-sn-glycero-3-phosphoglycerol (n-C16:0) + H+ + Hexadecanoate (n-C16:0)  (periplasm)
   Genes: ECD_RS19355

173. Phospholipase A2 (phosphatidylglycerol, n-C16:0) (periplasm)
   H2O + Phosphatidylglycerol (dihexadecanoyl, n-C16:0) -> 1-Acyl-sn-glycero-3-phosphoglycerol (n-C16:0) + H+ + Hexadecanoate (n-C16:0)  (periplasm)
   Genes: ECD_RS19355

174. Lysophospholipase L1 (2-acylglycerophosphoglycerol, n-C16:0) (periplasm)
   1-Acyl-sn-glycero-3-phosphoglycerol (n-C16:0) + H2O -> Glycerophosphoglycerol + H+ + Hexadecanoate (n-C16:0)  (periplasm)
   Genes: ECD_RS02325

175. Cardiolipin synthase (periplasmic, n-C16:1)
   2 Phosphatidylglycerol (dihexadec-9-enoyl, n-C16:1) <-> Cardiolipin (tetrahexadec-9-enoyl, n-C16:1) + Glycerol  (periplasm)
   Genes: ECD_RS06520 or ECD_RS04080

176. Cardiolipin hydrolase (periplasm, n-C16:1)
   Cardiolipin (tetrahexadec-9-enoyl, n-C16:1) + H2O -> H+ + 1,2-dihexadec-9-enoyl-sn-glycerol 3-phosphate + Phosphatidylglycerol (dihexadec-9-enoyl, n-C16:1)  (periplasm)

177. Phospholipase A1 (phosphatidate, n-C16:1) (periplasm)
   H2O + 1,2-dihexadec-9-enoyl-sn-glycerol 3-phosphate -> 2-hexadec-9-enoyl-sn-glycerol 3-phosphate + Hexadecenoate (n-C16:1)  (periplasm)
   Genes: ECD_RS19355

178. Phospholipase A2 (phosphatidate, n-C16:1) (periplasm)
   H2O + 1,2-dihexadec-9-enoyl-sn-glycerol 3-phosphate -> 1-hexadec-9-enoyl-sn-glycerol 3-phosphate + H+ + Hexadecenoate (n-C16:1)  (periplasm)
   Genes: ECD_RS19355

179. Lysophospholipase L1 (2-acylglycerophosphotidate, n-C16:1) (periplasm)
   1-hexadec-9-enoyl-sn-glycerol 3-phosphate + H2O -> Glycerol 3-phosphate + H+ + Hexadecenoate (n-C16:1)  (periplasm)
   Genes: ECD_RS02325

180. Phosphatidate phosphatase (periplasmic, n-C16:1)
   H2O + 1,2-dihexadec-9-enoyl-sn-glycerol 3-phosphate -> 1,2-Diacyl-sn-glycerol (dihexadec-9-enoyl, n-C16:1) + Phosphate  (periplasm)
   Genes: ECD_RS06705

181. Phospholipase A1 (phosphatidylglycerol, n-C16:1) (periplasm)
   H2O + Phosphatidylglycerol (dihexadec-9-enoyl, n-C16:1) -> 2-Acyl-sn-glycero-3-phosphoglycerol (n-C16:1) + H+ + Hexadecenoate (n-C16:1)  (periplasm)
   Genes: ECD_RS19355

182. Phospholipase A2 (phosphatidylglycerol, n-C16:1) (periplasm)
   H2O + Phosphatidylglycerol (dihexadec-9-enoyl, n-C16:1) -> 1-Acyl-sn-glycero-3-phosphoglycerol (n-C16:1) + H+ + Hexadecenoate (n-C16:1)  (periplasm)
   Genes: ECD_RS19355

183. Lysophospholipase L1 (2-acylglycerophosphoglycerol, n-C16:1) (periplasm)
   1-Acyl-sn-glycero-3-phosphoglycerol (n-C16:1) + H2O -> Glycerophosphoglycerol + H+ + Hexadecenoate (n-C16:1)  (periplasm)
   Genes: ECD_RS02325

184. Cardiolipin synthase (periplasmic, n-C18:0)
   2 Phosphatidylglycerol (dioctadecanoyl, n-C18:0) <-> Cardiolipin (tetraoctadecanoyl, n-C18:0) + Glycerol  (periplasm)
   Genes: ECD_RS04080 or ECD_RS06520

185. Cardiolipin hydrolase (periplasm, n-C18:0)
   Cardiolipin (tetraoctadecanoyl, n-C18:0) + H2O -> H+ + 1,2-dioctadecanoyl-sn-glycerol 3-phosphate + Phosphatidylglycerol (dioctadecanoyl, n-C18:0)  (periplasm)

186. Phospholipase A2 (phosphatidate, n-C18:0) (periplasm), EC 3.1.1.4
   H2O + 1,2-dioctadecanoyl-sn-glycerol 3-phosphate -> 1-octadecanoyl-sn-glycerol 3-phosphate + H+ + Octadecanoate (n-C18:0)  (periplasm)
   Genes: ECD_RS19355

187. Lysophospholipase L1 (2-acylglycerophosphotidate, n-C18:0) (periplasm), EC 3.1.1.5
   1-octadecanoyl-sn-glycerol 3-phosphate + H2O -> Glycerol 3-phosphate + H+ + Octadecanoate (n-C18:0)  (periplasm)
   Genes: ECD_RS02325

188. Phosphatidate phosphatase (periplasmic, n-C18:0)
   H2O + 1,2-dioctadecanoyl-sn-glycerol 3-phosphate -> 1,2-Diacyl-sn-glycerol (dioctadecanoyl, n-C18:0) + Phosphate  (periplasm)
   Genes: ECD_RS06705

189. Phospholipase A1 (phosphatidate, n-C18:0) (periplasm), EC 3.1.1.32
   H2O + 1,2-dioctadecanoyl-sn-glycerol 3-phosphate -> 2-octadecanoyl-sn-glycerol 3-phosphate + Octadecanoate (n-C18:0)  (periplasm)
   Genes: ECD_RS19355

190. Phospholipase A1 (phosphatidylglycerol, n-C18:0) (periplasm)
   H2O + Phosphatidylglycerol (dioctadecanoyl, n-C18:0) -> 2-Acyl-sn-glycero-3-phosphoglycerol (n-C18:0) + H+ + Octadecanoate (n-C18:0)  (periplasm)
   Genes: ECD_RS19355

191. Phospholipase A2 (phosphatidylglycerol, n-C18:0) (periplasm)
   H2O + Phosphatidylglycerol (dioctadecanoyl, n-C18:0) -> 1-Acyl-sn-glycero-3-phosphoglycerol (n-C18:0) + H+ + Octadecanoate (n-C18:0)  (periplasm)
   Genes: ECD_RS19355

192. Lysophospholipase L1 (2-acylglycerophosphoglycerol, n-C18:0) (periplasm)
   1-Acyl-sn-glycero-3-phosphoglycerol (n-C18:0) + H2O -> Glycerophosphoglycerol + H+ + Octadecanoate (n-C18:0)  (periplasm)
   Genes: ECD_RS02325

193. Cardiolipin synthase (periplasmic, n-C18:1)
   2 Phosphatidylglycerol (dioctadec-11-enoyl, n-C18:1) <-> Cardiolipin (tetraoctadec-11-enoyl, n-C18:1) + Glycerol  (periplasm)
   Genes: ECD_RS04080 or ECD_RS06520

194. Cardiolipin hydrolase (periplasm, n-C18:1)
   Cardiolipin (tetraoctadec-11-enoyl, n-C18:1) + H2O -> H+ + 1,2-dioctadec-11-enoyl-sn-glycerol 3-phosphate + Phosphatidylglycerol (dioctadec-11-enoyl, n-C18:1)  (periplasm)

195. Phospholipase A1 (phosphatidate, n-C18:1) (periplasm)
   H2O + 1,2-dioctadec-11-enoyl-sn-glycerol 3-phosphate -> 2-octadec-11-enoyl-sn-glycerol 3-phosphate + Octadecenoate (n-C18:1)  (periplasm)
   Genes: ECD_RS19355

196. Phospholipase A2 (phosphatidate, n-C18:1) (periplasm)
   H2O + 1,2-dioctadec-11-enoyl-sn-glycerol 3-phosphate -> 1-octadec-11-enoyl-sn-glycerol 3-phosphate + H+ + Octadecenoate (n-C18:1)  (periplasm)
   Genes: ECD_RS19355

197. Lysophospholipase L1 (2-acylglycerophosphotidate, n-C18:1) (periplasm)
   1-octadec-11-enoyl-sn-glycerol 3-phosphate + H2O -> Glycerol 3-phosphate + H+ + Octadecenoate (n-C18:1)  (periplasm)
   Genes: ECD_RS02325

198. Phosphatidate phosphatase (periplasmic, n-C18:1)
   H2O + 1,2-dioctadec-11-enoyl-sn-glycerol 3-phosphate -> 1,2-Diacyl-sn-glycerol (dioctadec-11-enoyl, n-C18:1) + Phosphate  (periplasm)
   Genes: ECD_RS06705

199. Phospholipase A1 (phosphatidylglycerol, n-C18:1) (periplasm)
   H2O + Phosphatidylglycerol (dioctadec-11-enoyl, n-C18:1) -> 2-Acyl-sn-glycero-3-phosphoglycerol (n-C18:1) + H+ + Octadecenoate (n-C18:1)  (periplasm)
   Genes: ECD_RS19355

200. Phospholipase A2 (phosphatidylglycerol, n-C18:1) (periplasm)
   H2O + Phosphatidylglycerol (dioctadec-11-enoyl, n-C18:1) -> 1-Acyl-sn-glycero-3-phosphoglycerol (n-C18:1) + H+ + Octadecenoate (n-C18:1)  (periplasm)
   Genes: ECD_RS19355

201. Lysophospholipase L1 (2-acylglycerophosphoglycerol, n-C18:1) (periplasm)
   1-Acyl-sn-glycero-3-phosphoglycerol (n-C18:1) + H2O -> Glycerophosphoglycerol + H+ + Octadecenoate (n-C18:1)  (periplasm)
   Genes: ECD_RS02325

202. Phosphatidylglycerol phosphate phosphatase (periplasm, n-C14:0)
   H2O + Phosphatidylglycerophosphate (ditetradecanoyl, n-C14:0) -> Phosphatidylglycerol (ditetradecanoyl, n-C14:0) + Phosphate  (periplasm)
   Genes: ECD_RS01920 or ECD_RS06705

203. Phosphatidylglycerol phosphate phosphatase (periplasm, n-C16:0), EC 3.1.3.27
   H2O + Phosphatidylglycerophosphate (dihexadecanoyl, n-C16:0) -> Phosphatidylglycerol (dihexadecanoyl, n-C16:0) + Phosphate  (periplasm)
   Genes: ECD_RS01920 or ECD_RS06705

204. Phosphatidylglycerol phosphate phosphatase (periplasm, n-C16:1), EC 3.1.3.27
   H2O + Phosphatidylglycerophosphate (dihexadec-9-enoyl, n-C16:1) -> Phosphatidylglycerol (dihexadec-9-enoyl, n-C16:1) + Phosphate  (periplasm)
   Genes: ECD_RS01920 or ECD_RS06705

205. Phosphatidylglycerol phosphate phosphatase (periplasm, n-C18:0), EC 3.1.3.27
   H2O + Phosphatidylglycerophosphate (dioctadecanoyl, n-C18:0) -> Phosphatidylglycerol (dioctadecanoyl, n-C18:0) + Phosphate  (periplasm)
   Genes: ECD_RS01920 or ECD_RS06705

206. Phosphatidylglycerol phosphate phosphatase (periplasm, n-C18:1), EC 3.1.3.27
   H2O + Phosphatidylglycerophosphate (dioctadec-11-enoyl, n-C18:1) -> Phosphatidylglycerol (dioctadec-11-enoyl, n-C18:1) + Phosphate  (periplasm)
   Genes: ECD_RS01920 or ECD_RS06705

207. Phosphatidylglycerol phosphate phosphatase (periplasm, n-C14:1)
   H2O + Phosphatidylglycerophosphate (ditetradec-7-enoyl, n-C14:1) -> Phosphatidylglycerol (ditetradec-7-enoyl, n-C14:1) + Phosphate  (periplasm)
   Genes: ECD_RS01920 or ECD_RS06705

208. Phospholipase A1 (phosphatidylethanolamine, n-C12:0) (periplasm)
   H2O + Phosphatidylethanolamine (didodecanoyl, n-C12:0) -> 2-Acyl-sn-glycero-3-phosphoethanolamine (n-C12:0) + Dodecanoate (n-C12:0) + H+  (periplasm)
   Genes: ECD_RS19355

209. Phospholipase A1 (phosphatidylethanolamine, n-C14:0) (periplasm)
   H2O + Phosphatidylethanolamine (ditetradecanoyl, n-C14:0) -> 2-Acyl-sn-glycero-3-phosphoethanolamine (n-C14:0) + H+ + Tetradecanoate (n-C14:0)  (periplasm)
   Genes: ECD_RS19355

210. Phospholipase A1 (phosphatidylethanolamine, n-C14:1) (periplasm)
   H2O + Phosphatidylethanolamine (ditetradec-7-enoyl, n-C14:1) -> 2-Acyl-sn-glycero-3-phosphoethanolamine (n-C14:1) + H+ + Tetradecenoate (n-C14:1)  (periplasm)
   Genes: ECD_RS19355

211. Phospholipase A1 (phosphatidylethanolamine, n-C16:0) (periplasm), EC 3.1.1.32
   H2O + Phosphatidylethanolamine (dihexadecanoyl, n-C16:0) -> 2-Acyl-sn-glycero-3-phosphoethanolamine (n-C16:0) + H+ + Hexadecanoate (n-C16:0)  (periplasm)
   Genes: ECD_RS19355

212. Phospholipase A1 (phosphatidylethanolamine, n-C16:1) (periplasm)
   H2O + Phosphatidylethanolamine (dihexadec-9enoyl, n-C16:1) -> 2-Acyl-sn-glycero-3-phosphoethanolamine (n-C16:1) + H+ + Hexadecenoate (n-C16:1)  (periplasm)
   Genes: ECD_RS19355

213. Phospholipase A1 (phosphatidylethanolamine, n-C18:0) (periplasm), EC 3.1.1.32
   H2O + Phosphatidylethanolamine (dioctadecanoyl, n-C18:0) -> 2-Acyl-sn-glycero-3-phosphoethanolamine (n-C18:0) + H+ + Octadecanoate (n-C18:0)  (periplasm)
   Genes: ECD_RS19355

214. Phospholipase A1 (phosphatidylethanolamine, n-C18:1) (periplasm)
   H2O + Phosphatidylethanolamine (dioctadec-11-enoyl, n-C18:1) -> 2-Acyl-sn-glycero-3-phosphoethanolamine (n-C18:1) + H+ + Octadecenoate (n-C18:1)  (periplasm)
   Genes: ECD_RS19355

215. Phospholipase A2 (phosphatidylethanolamine, n-C12:0) (periplasm)
   H2O + Phosphatidylethanolamine (didodecanoyl, n-C12:0) -> 1-Acyl-sn-glycero-3-phosphoethanolamine (n-C12:0) + Dodecanoate (n-C12:0) + H+  (periplasm)
   Genes: ECD_RS19355

216. Lysophospholipase L1 (2-acylglycerophosphoethanolamine, n-C12:0) (periplasm)
   1-Acyl-sn-glycero-3-phosphoethanolamine (n-C12:0) + H2O -> Dodecanoate (n-C12:0) + Sn-Glycero-3-phosphoethanolamine + H+  (periplasm)
   Genes: ECD_RS02325

217. Glycerophosphodiester phosphodiesterase (Glycerophosphoethanolamine), EC 3.1.4.46, 3.1.4.2
   Sn-Glycero-3-phosphoethanolamine + H2O -> Ethanolamine + Glycerol 3-phosphate + H+  (periplasm)
   Genes: ECD_RS11235

218. Phospholipase A2 (phosphatidylethanolamine, n-C14:0) (periplasm)
   H2O + Phosphatidylethanolamine (ditetradecanoyl, n-C14:0) -> 1-Acyl-sn-glycero-3-phosphoethanolamine (n-C14:0) + H+ + Tetradecanoate (n-C14:0)  (periplasm)
   Genes: ECD_RS19355

219. Lysophospholipase L1 (2-acylglycerophosphoethanolamine, n-C14:0) (periplasm)
   1-Acyl-sn-glycero-3-phosphoethanolamine (n-C14:0) + H2O -> Sn-Glycero-3-phosphoethanolamine + H+ + Tetradecanoate (n-C14:0)  (periplasm)
   Genes: ECD_RS02325

220. Phospholipase A2 (phosphatidylethanolamine, n-C14:1) (periplasm)
   H2O + Phosphatidylethanolamine (ditetradec-7-enoyl, n-C14:1) -> 1-Acyl-sn-glycero-3-phosphoethanolamine (n-C14:1) + H+ + Tetradecenoate (n-C14:1)  (periplasm)
   Genes: ECD_RS19355

221. Lysophospholipase L1 (2-acylglycerophosphoethanolamine, n-C14:1) (periplasm)
   1-Acyl-sn-glycero-3-phosphoethanolamine (n-C14:1) + H2O -> Sn-Glycero-3-phosphoethanolamine + H+ + Tetradecenoate (n-C14:1)  (periplasm)
   Genes: ECD_RS02325

222. Phospholipase A2 (phosphatidylethanolamine, n-C16:0) (periplasm)
   H2O + Phosphatidylethanolamine (dihexadecanoyl, n-C16:0) -> 1-Acyl-sn-glycero-3-phosphoethanolamine (n-C16:0) + H+ + Hexadecanoate (n-C16:0)  (periplasm)
   Genes: ECD_RS19355

223. Lysophospholipase L1 (2-acylglycerophosphoethanolamine, n-C16:0) (periplasm)
   1-Acyl-sn-glycero-3-phosphoethanolamine (n-C16:0) + H2O -> Sn-Glycero-3-phosphoethanolamine + H+ + Hexadecanoate (n-C16:0)  (periplasm)
   Genes: ECD_RS02325

224. Phospholipase A2 (phosphatidylethanolamine, n-C16:1) (periplasm)
   H2O + Phosphatidylethanolamine (dihexadec-9enoyl, n-C16:1) -> 1-Acyl-sn-glycero-3-phosphoethanolamine (n-C16:1) + H+ + Hexadecenoate (n-C16:1)  (periplasm)
   Genes: ECD_RS19355

225. Lysophospholipase L1 (2-acylglycerophosphoethanolamine, n-C16:1) (periplasm)
   1-Acyl-sn-glycero-3-phosphoethanolamine (n-C16:1) + H2O -> Sn-Glycero-3-phosphoethanolamine + H+ + Hexadecenoate (n-C16:1)  (periplasm)
   Genes: ECD_RS02325

226. Phospholipase A2 (phosphatidylethanolamine, n-C18:0) (periplasm)
   H2O + Phosphatidylethanolamine (dioctadecanoyl, n-C18:0) -> 1-Acyl-sn-glycero-3-phosphoethanolamine (n-C18:0) + H+ + Octadecanoate (n-C18:0)  (periplasm)
   Genes: ECD_RS19355

227. Lysophospholipase L1 (2-acylglycerophosphoethanolamine, n-C18:0) (periplasm)
   1-Acyl-sn-glycero-3-phosphoethanolamine (n-C18:0) + H2O -> Sn-Glycero-3-phosphoethanolamine + H+ + Octadecanoate (n-C18:0)  (periplasm)
   Genes: ECD_RS02325

228. Phospholipase A2 (phosphatidylethanolamine, n-C18:1) (periplasm)
   H2O + Phosphatidylethanolamine (dioctadec-11-enoyl, n-C18:1) -> 1-Acyl-sn-glycero-3-phosphoethanolamine (n-C18:1) + H+ + Octadecenoate (n-C18:1)  (periplasm)
   Genes: ECD_RS19355

229. Lysophospholipase L1 (2-acylglycerophosphoethanolamine, n-C18:1) (periplasm)
   1-Acyl-sn-glycero-3-phosphoethanolamine (n-C18:1) + H2O -> Sn-Glycero-3-phosphoethanolamine + H+ + Octadecenoate (n-C18:1)  (periplasm)
   Genes: ECD_RS02325

230. Acyl-(acyl carrier protein):phosphate acyltransferase (C18:0)
   H+ + Octadecanoyl-ACP (n-C18:0ACP) + Phosphate -> Acyl carrier protein + Octadecanoyl-phosphate (n-C18:0)  (cytosol)
   Genes: ECD_RS05810 and ECD_RS05790

231. Acylphosphatase (C18:0)
   H2O + Octadecanoyl-phosphate (n-C18:0) -> 2 H+ + Octadecanoate (n-C18:0) + Phosphate  (cytosol)
   Genes: ECD_RS05160

232. Acyl-(acyl carrier protein):phosphate acyltransferase (C18:1)
   H+ + Cis-octadec-11-enoyl-[acyl-carrier protein] (n-C18:1) + Phosphate -> Acyl carrier protein + Octadecanoyl-phosphate (n-C18:1)  (cytosol)
   Genes: ECD_RS05810 and ECD_RS05790

233. Acylphosphatase (C18:1)
   H2O + Octadecanoyl-phosphate (n-C18:1) -> 2 H+ + Octadecenoate (n-C18:1) + Phosphate  (cytosol)
   Genes: ECD_RS05160

234. Lysophospholipase L2 (2-acylglycerophosphoethanolamine, n-C14:0)
   2-Acyl-sn-glycero-3-phosphoethanolamine (n-C14:0) + H2O -> Sn-Glycero-3-phosphoethanolamine + H+ + Tetradecanoate (n-C14:0)  (cytosol)
   Genes: ECD_RS19375

235. Lysophospholipase L2 (2-acylglycerophosphoethanolamine, n-C14:1)
   2-Acyl-sn-glycero-3-phosphoethanolamine (n-C14:1) + H2O -> Sn-Glycero-3-phosphoethanolamine + H+ + Tetradecenoate (n-C14:1)  (cytosol)
   Genes: ECD_RS19375

236. Lysophospholipase L2 (2-acylglycerophosphoethanolamine, n-C16:0), EC 3.1.1.5
   2-Acyl-sn-glycero-3-phosphoethanolamine (n-C16:0) + H2O -> Sn-Glycero-3-phosphoethanolamine + H+ + Hexadecanoate (n-C16:0)  (cytosol)
   Genes: ECD_RS19375

237. Lysophospholipase L2 (2-acylglycerophosphoethanolamine, n-C16:1)
   2-Acyl-sn-glycero-3-phosphoethanolamine (n-C16:1) + H2O -> Sn-Glycero-3-phosphoethanolamine + H+ + Hexadecenoate (n-C16:1)  (cytosol)
   Genes: ECD_RS19375

238. Lysophospholipase L2 (2-acylglycerophosphoethanolamine, n-C18:0), EC 3.1.1.5
   2-Acyl-sn-glycero-3-phosphoethanolamine (n-C18:0) + H2O -> Sn-Glycero-3-phosphoethanolamine + H+ + Octadecanoate (n-C18:0)  (cytosol)
   Genes: ECD_RS19375

239. Lysophospholipase L2 (2-acylglycerophosphoethanolamine, n-C18:1)
   2-Acyl-sn-glycero-3-phosphoethanolamine (n-C18:1) + H2O -> Sn-Glycero-3-phosphoethanolamine + H+ + Octadecenoate (n-C18:1)  (cytosol)
   Genes: ECD_RS19375

240. Lysophospholipase L2 (2-acylglycerophosphoglycerol, n-C12:0)
   2-Acyl-sn-glycero-3-phosphoglycerol (n-C12:0) + H2O -> Dodecanoate (n-C12:0) + Glycerophosphoglycerol + H+  (cytosol)
   Genes: ECD_RS19375

241. Lysophospholipase L2 (2-acylglycerophosphoglycerol, n-C14:0)
   2-Acyl-sn-glycero-3-phosphoglycerol (n-C14:0) + H2O -> Glycerophosphoglycerol + H+ + Tetradecanoate (n-C14:0)  (cytosol)
   Genes: ECD_RS19375

242. Lysophospholipase L2 (2-acylglycerophosphoglycerol, n-C14:1)
   2-Acyl-sn-glycero-3-phosphoglycerol (n-C14:1) + H2O -> Glycerophosphoglycerol + H+ + Tetradecenoate (n-C14:1)  (cytosol)
   Genes: ECD_RS19375

243. Lysophospholipase L2 (2-acylglycerophosphoglycerol, n-C16:0)
   2-Acyl-sn-glycero-3-phosphoglycerol (n-C16:0) + H2O -> Glycerophosphoglycerol + H+ + Hexadecanoate (n-C16:0)  (cytosol)
   Genes: ECD_RS19375

244. Lysophospholipase L2 (2-acylglycerophosphoglycerol, n-C16:1)
   2-Acyl-sn-glycero-3-phosphoglycerol (n-C16:1) + H2O -> Glycerophosphoglycerol + H+ + Hexadecenoate (n-C16:1)  (cytosol)
   Genes: ECD_RS19375

245. Lysophospholipase L2 (2-acylglycerophosphoglycerol, n-C18:0)
   2-Acyl-sn-glycero-3-phosphoglycerol (n-C18:0) + H2O -> Glycerophosphoglycerol + H+ + Octadecanoate (n-C18:0)  (cytosol)
   Genes: ECD_RS19375

246. Lysophospholipase L2 (2-acylglycerophosphoglycerol, n-C18:1)
   2-Acyl-sn-glycero-3-phosphoglycerol (n-C18:1) + H2O -> Glycerophosphoglycerol + H+ + Octadecenoate (n-C18:1)  (cytosol)
   Genes: ECD_RS19375

247. Lysophospholipase L2 (2-acylglycerophosphotidate, n-C12:0), EC 3.1.1.5
   2-dodecanoyl-sn-glycerol 3-phosphate + H2O -> Dodecanoate (n-C12:0) + Glycerol 3-phosphate + 2 H+  (cytosol)
   Genes: ECD_RS19375

248. Lysophospholipase L2 (2-acylglycerophosphotidate, n-C14:0), EC 3.1.1.5
   2-tetradecanoyl-sn-glycerol 3-phosphate + H2O -> Glycerol 3-phosphate + 2 H+ + Tetradecanoate (n-C14:0)  (cytosol)
   Genes: ECD_RS19375